CHMP1A: innate immunity interactions
Curated in InnateDB. Organism: Homo sapiens.

ZNF524 interacts with CHMP1A (physical association). anti tag coimmunoprecipitation, epithelial cell, embryonic kidney cell line, PMID 26186194